A glutamatergic synapse and the molecular circadian clockwork
Clock Genes in Glia Cells. Donají Chi-Castañeda, et al. ASN Neuro. 2016 Sep-Oct;8(5):1759091416670766. PMC5037500, F2

Model of a glutamatergic synapse and the molecular circadian clockwork. In the presynaptic neuron, glutamine (Gln) is converted to glutamate (Glu) by Glutaminase and packaged into synaptic vesicles by the vesicular glutamate transporter (VGluT). After its release into the extracellular space, Glu binds to ionotropic glutamate receptors (NMDAR and AMPAR) and metabotropic glutamate receptors (mGluRs) in the membranes of postsynaptic neuron and glia cells. Later, Glu is cleared from the synaptic space through excitatory amino acid transporters (EAATs) on neighboring glia cells (GLAST); this Glu uptake leads to Na+ influx, which activates the Na+/Ca2+ exchanger, increasing intracellular Ca2+ levels. Within the glia cell, Glu is converted to Gln by Glutamine synthetase and the Gln is subsequently released by system N sodium-coupled neutral amino acid transporters (SNAT3/5) and taken up by neurons through system A transporters (SNAT1/2) to complete the Glu-Gln cycle. Interestingly, Glu plays an important role in circadian rhythms since they express molecular oscillators. Glu activates NMDAR-induced Ca2+ influx, which together with other second messengers triggers the activation of diverse signal transduction cascades, including calmodulin kinase II (CaMKII) activity and cAMP-dependent protein kinase (PKA). Although the cross talk between these diverse cascades is not currently well known, it is plausible that a common mechanism involved in this pathway is the phosphorylation of the cAMP response element binding protein (CREB). In turn, pCREB activates Per1 and Per2 transcription (these genes are also activated by CLOCK/BMAL1 binding to E-box). Circadian transcription factors also regulate the expression of numerous proteins, molecules, and second messengers, including GLAST, GFAP, ATP, and Ca2+. Solid lines represent mechanisms that have been described experimentally, and dashed lines indicate possible additional links of this pathway. AMPAR, α-amino-3-hydroxy-5-methyl-4-isoaxazolepropionate receptor; ATP, adenosine triphosphate; BMAL1, brain and muscle ARNT-like protein 1; CaM, calmodulin; cAMP, cyclic adenosine monophosphate; CCGs, clock-controlled genes; CLOCK, circadian locomotor output cycles kaput; Cry, cryptochrome; GFAP, glial fibrillary acidic protein; GLAST, glutamate aspartate transporter; NMDAR, N-methyl-D-aspartate receptor; Per, period.

Possible Homo sapiens genes, matched automatically to the figure's text: GFAP, CLOCK, NACA
